ZNF267: pathway-derived functional interactions
Reactome functional interaction network. Organism: Homo sapiens.

ZNF267 is acted on by [expression control] BATF, EBF1, NFYB.